SynGO synapse annotation of Kif2c
Organism: Mus musculus
Type: Gene Ontology causal activity model
Rationale: Figure 2: KIF2C knockdown affects spine morphology, synaptic transmission and long-term potentiation in vitro and in vivo. Figure 3-4: KIF2C knockout affects spine morphology, synaptic transmission, and long-term potentiation in vivo. Figure 6: KIF2C regulates synaptic transmission and plasticity by mediating dynamic microtubule depolymerization in dendrites and spines. "In this study, we find that KIF2C, a dynamic microtubule depolymerization protein without known function in the nervous system, plays a pivotal role in the structural and functional plasticity of synapses and regulates cognitive function in mice. Through its microtubule depolymerization capability, KIF2C regulates microtubule dynamics in dendrites, and regulates microtubule invasion of spines in neurons in a neuronal activity-dependent manner. Using RNAi knockdown and conditional knockout approaches, we showed that KIF2C regulates spine morphology and synaptic membrane expression of AMPA receptors. Moreover, KIF2C deficiency leads to impaired excitatory transmission, long-term potentiation, and altered cognitive behaviors in mice.". Experimental description: Results, Figure 1 legend: "Subcellular distribution of KIF2C in mouse hippocampus." Antibody to KIF2C (12139-1-AP, RRID:AB_2877829) was purchased from Proteintech (Rosemont, IL).
Gene products: Kif2c

Annotated activities:
1. activity of Kif2c [RNAi, cell-based assay, confocal microscopy, electron microscopy, knockout, patch-clamp recording: PMID 35138249]
   part of: postsynaptic cytoskeleton organization (occurs in glutamatergic synapse (part of hippocampal formation)) [PMID 35138249]